sn-glycerol 3-phosphate (Saccharomyces cerevisiae): relations recorded in KEGG
Pathway Commons derived these pairs by rule from the database's reactions. Any PMIDs belong to those reactions, and may not test the pair.

sn-glycerol 3-phosphate is produced from choline alfoscerate; dihydroxyacetone phosphate [PMID 16460752, 19666841]; sn-glycero-3-phosphoethanolamine.
sn-glycerol 3-phosphate is used to produce dihydroxyacetone phosphate [PMID 7821823, 8163052, 8687421].
sn-glycerol 3-phosphate reacts with FAD [PMID 7821823, 8163052, 8687421].